Protopanaxatriol-type-6OH-ginsenosides (cpd36878) in ModelSEED biochemistry

formula C30H51O4R, charge 0; SMILES *OC(C)(CCC=C(C)C)[C@H]1CC[C@]2(C)[C@@H]1[C@H](O)C[C@@H]1[C@@]3(C)CC[C@H](O)C(C)(C)[C@@H]3[C@@H](O)C[C@]12C

Synonyms: a protopanaxatriol-type ginsenoside with no glycosidic modification at position 6

MetaCyc Protopanaxatriol-type-6OH-ginsenosides

Formed in:
- H2O + 6-Glc-Protopanaxatriol-ginsenosides <=> D-Glucose + Protopanaxatriol-type-6OH-ginsenosides (rxn43305)
- 2 H2O + 6-Gly-Glc-Protopanaxatriol-ginsenosides <=> D-Glucose + Monosaccharides + Protopanaxatriol-type-6OH-ginsenosides (rxn44033)